# GNAQ
Organism: Homo sapiens

Complexes listed under this subunit:
- GNAQ, PLCB3 [PDB; PDB:8uqn]
- RGS7-Gbeta5-Galphaq complex: GNB5, GNA11, GNAQ [Compleat; PMID 12670932]